1,5-Anhydro-D-erythro-hex-1-en-3-ulose
KEGG compound C22562
Also called: (2R,3R)-3,5-Dihydroxy-2-(hydroxymethyl)-2,3-dihydropyran-4-one

Properties:
* Formula: C6H8O5
* Exact mass: 160.0372
* Mol weight: 160.12

Reactions:
* Puerarin <=> Daidzein + 1,5-Anhydro-D-erythro-hex-1-en-3-ulose (R13053)
* 3'-Dehydrocarminate <=> 1,5-Anhydro-D-erythro-hex-1-en-3-ulose + Kermesate (R13184, EC 4.1.99.28)

Cross-references:
* PubChem: 497619921
